Drug group: Macrogol
KEGG drug group DG00076

Members:
  D03370  Polyethylene glycol 3350 (USP); Polyethylene glycol (NF); Polyethylene oxide (NF)
  D06418  Macrogol ointment (JP18)  <JP>
  D06419  Macrogol 400 (JP18)  <JP>
  D06420  Macrogol 1500 (JP18)  <JP>
  D06421  Macrogol 4000 (JP18)  <JP>
  D06423  Macrogol 20000 (JP18)
  D01542  Polyoxyl 8 stearate (USAN); Macrogol ester (INN); Polyoxyl stearate (NF); Polyoxyl 40 stearate (JP18/NF)
  D06451  Lauromacrogol (JP18)

Comment:
  ATC code: A06AD15
